The ATP-binding Cassette (ABC) Superfamily (TC 3.A.1) (part 6 of 20)
============================================================

Transporter Classification Database family. Class 3: Primary Active Transporters; subclass 3.A: P-P-bond-hydrolysis-driven transporters. Superfamily: AAA-ATPase Superfamily. 1075 transport systems.

Subfamily 3.A.1.7: The Phosphate Uptake Transporter (PhoT) Family

3.A.1.7.1  Phosphate porterProteobacteriaPhoS (phosphate receptor)-PstABC of E. coli PhoS (R) PstA (M) PstC (M) PstB (C)
Substrates: phosphate(3-)
Proteins: pstA (P07654) - Phosphate transport system permease protein PstA - Escherichia coli (strain K12) - 6 TMS - Cell inner membrane / Multi-pass membrane protein; pstB (P0AAH0) - Phosphate import ATP-binding protein PstB - Escherichia coli (strain K12) - Cell inner membrane / Peripheral membrane protein; pstS (P0AG82) - Phosphate-binding protein PstS - Escherichia coli (strain K12) - 1 TMS - Periplasm; pstC (P0AGH8) - Phosphate transport system permease protein PstC - Escherichia coli (strain K12) - 6 TMS - Cell inner membrane / Multi-pass membrane protein
Structures: 1A40, 1A54, 1A55, 1IXG, 1IXH, 1IXI, 1OIB, 1PBP, 1QUI, 1QUJ, 1QUK, 1QUL, 2ABH
PMIDs: 2993631, 3881386, 7686882, 9278503, 16738553, 1447208, 11867724, 15919996, 8682808, 6321434, 6365894, 9298646, 2215649, 9228942, 9671506
Pfam: PF00528, PF00005, PF01547

3.A.1.7.2  Phosphate transporter, PstSCAB (Gebhard and Cook, 2007).ActinobacteriaPstSCAB of Mycobacterium smegmatis PstS (R) (Q7WTY8) PstC (M) (Q7WTY7) PstA (M) (Q7WTY6) PstB (C) (P0C560)
Substrates: phosphate(3-)
Proteins: pstB (P0C560) - Phosphate import ATP-binding protein PstB - Mycolicibacterium smegmatis (Mycobacterium smegmatis) - Cell membrane / Peripheral membrane protein; Q7WTY6 - PstA - Mycobacterium smegmatis - 6 TMS - Membrane / Multi-pass membrane protein; Q7WTY7 - PstC - Mycobacterium smegmatis - 7 TMS - Membrane / Multi-pass membrane protein; Q7WTY8 - PstS - Mycobacterium smegmatis - 1 TMS
PMIDs: 12897018
Pfam: PF01547, PF00528, PF00005

3.A.1.7.3  High-affinity phosphate-specific permease, PstAB/PhoS. The 3-d structure of PhoS = (PBP) = PfluDING) has been solved at high resolution by x-ray crystallography (Ahn et al. 2007) with phosphate bound (4F1U and 4F1V; 0.95Å resolution) and with arsenate bound (4F18 and 4F19; 0.88Å resolution) (Elias et al. 2012). Phosphate binds with 500-fold higher affinity than arsenate due to a dense and rigid network of ion-dipole interactions (Elias et al. 2012). The PBP from Halomonas sp. GFAJ-1 has a phosphate affinity 5000-fold higher than that of arsenate (Elias et al. 2012).
Example: PstAB/PhoS of Pseudomonas fluorescens PstA (C) (C3KCB5) PstB (M) (C3KCB6) PstC (PBP) (R) (D0VWY2) 3.A.1.8: The Molybdate Uptake Transporter (MolT) Family [Bacteria]
Substrates: phosphate(3-)
Proteins: C3KCB5 - Putative ABC transporter ATP-binding protein - Pseudomonas fluorescens; C3KCB6 - Phosphate transport system permease protein - Pseudomonas fluorescens (strain SBW25) - 7 TMS; D0VWY2 - DING - Pseudomonas fluorescens (strain SBW25)
Structures: 2Q9T

3.A.1.7.4  High specificity inorganic phosphate porter, PstABCS (Sarin et al. 2001). May also function as a regulator of extracellular vesicle formation via the SenX3/RegX3 two component system (White et al. 2018).
Example: PstABCS of Mycobacterium tuberculosis PstA2 (M) (P0A627) PstB2 (C) (P95302) PstC2 (M) (P0A630) PstS2 (R) (O05870) [Bacteria, Actinobacteria]
Substrates: phosphate(3-)
Proteins: pstA2 (P0A627) - Phosphate transport system permease protein PstA 2 - Mycobacterium bovis (strain ATCC BAA-935 / AF2122/97) - 6 TMS; pstB2 (P95302) - Phosphate import ATP-binding protein PstB 2 - Mycobacterium tuberculosis (strain CDC 1551 / Oshkosh) - Cell membrane / Peripheral membrane protein; pstC2 (P0A630) - Phosphate transport system permease protein PstC 2 - Mycobacterium tuberculosis (strain CDC 1551 / Oshkosh) - 6 TMS; pstS2 (O05870) - Phosphate-binding protein PstS 2 - Mycobacterium tuberculosis (strain CDC 1551 / Oshkosh) - 1 TMS

3.A.1.7.5  The phosphate transporter, PstABCS. The structure of PstS is known to 1.3Å resolution (Brautigam et al. 2013).
Example: PstABCS of Borrelia burgdorferii PstA (M) (O51235) PstB (C) (O51236) PstC (M) (O51234) PstS (R) (O51233) [Bacteria, Spirochaetes]
Substrates: phosphate(3-)
Proteins: O51235 - Phosphate ABC transporter, permease protein PstA - Borrelia burgdorferi (strain ATCC 35210 / B31 / CIP 102532 / DSM 4680) - 5 TMS; pstB (O51236) - Phosphate import ATP-binding protein PstB - Borreliella burgdorferi (strain ATCC 35210 / DSM 4680 / CIP 102532 / B31) (Borrelia burgdorferi) - Cell inner membrane / Peripheral membrane protein; O51234 - Phosphate ABC transporter, permease protein PstC - Borrelia burgdorferi (strain ATCC 35210 / B31 / CIP 102532 / DSM 4680) - 6 TMS; pstS (O51233) - Phosphate-binding protein PstS - Borreliella burgdorferi (strain ATCC 35210 / DSM 4680 / CIP 102532 / B31) (Borrelia burgdorferi)
Structures: 4N13

3.A.1.7.6  High affinity phosphate-specific transporter, PstABCS, where PstA (AAZ57802) = 304 aas with 6 TMSs, PstB (AAZ57801) = 267 aas with 0 TMSs (the ATPase), PstC (AAZ57803) = 317 aas with 6 TMSs, PstS (Q46L27 or AAX46970) = 321 aas and 1 N-terminal TMS; this PstS homolog is encoded by Prochlorococcus phage P-SSM3 (Zhao et al. 2022).
Example: 3.A.1.8: The Molybdate Uptake Transporter (MolT) Family [Viruses, Duplodnaviria, PstABCS of Prochlorococcus NATL2A]
Substrates: triphosphate(5-)
Proteins: AAX46970 - AAX46970.1 phosphate transporter subunit - Prochlorococcus phage P-SSM4; AAZ57802 - AAZ57802.1 phosphate ABC transporter membrane protein 2, PhoT family - Prochlorococcus marinus str. NATL2A - 6 TMS; AAZ57801 - AAZ57801.1 phosphate ABC transporter ATP-binding protein, PhoT family - Prochlorococcus marinus str. NATL2A; AAZ57803 - AAZ57803.1 phosphate ABC transporter membrane protein 1, PhoT family - Prochlorococcus marinus str. NATL2A - 6 TMS

Subfamily 3.A.1.8: The Molybdate Uptake Transporter (MolT) Family

3.A.1.8.1  Molybdate porterProteobacteriaModABC of E. coli ModA (R) ModB (M) ModC (C)
Substrates: molybdate
Proteins: modC (P09833) - Molybdenum import ATP-binding protein ModC - Escherichia coli (strain K12) - 1 TMS - Cell inner membrane / Peripheral membrane protein; modB (P0AF01) - Molybdenum transport system permease protein ModB - Escherichia coli (strain K12) - 5 TMS - Cell inner membrane / Multi-pass membrane protein; modA (P37329) - Molybdate-binding protein ModA - Escherichia coli (strain K12) - 1 TMS - Periplasm
Structures: 1AMF, 1WOD, 3AXF, 3R26, 4XXU
PMIDs: 7860583, 8564363, 8905232, 9278503, 16738553, 8576221, 9302996, 7665460, 3553151, 15919996
Pfam: PF01547, PF00528, PF00005, PF03459

3.A.1.8.2  The molybdate/tungstate ABC transporter, ModBC. The trans-inhibited 3-d structure of ModBC, is available (3D31.A and 3D31.B)(Gerber et al., 2008)
Example: ModBC of Methanosarcina acetivorans ModB (Q8TJ86) ModC (Q8TTV2) [Archaea]
Substrates: molybdate
Proteins: modA (Q8TTV0) - Molybdenum ABC transporter, solute-binding protein - Methanosarcina acetivorans (strain ATCC 35395 / DSM 2834 / JCM 12185 / C2A) - 1 TMS; Q8TJ86 - Molybdenum ABC transporter, permease protein - Methanosarcina acetivorans (strain ATCC 35395 / DSM 2834 / JCM 12185 / C2A) - 5 TMS; MA_RS01715 (Q8TTV2) - Molybdenum ABC transporter, ATP-binding protein - Methanosarcina acetivorans (strain ATCC 35395 / DSM 2834 / JCM 12185 / C2A)

3.A.1.8.3  Molybdate uptake porter with three components, R, M and C (Mandal et al. 2019).
Example: Molybdate porter of Thermus thermophilus [Bacteria, Deinococcus-Thermus]
Substrates: molybdate
Proteins: modA (Q5SKC6) - Molybdenum ABC transporter molybdate-binding protein - Thermus thermophilus (strain HB8 / ATCC 27634 / DSM 579); modB (Q5SKC7) - Molybdenum transport system permease - Thermus thermophilus (strain HB8 / ATCC 27634 / DSM 579) - 6 TMS - Cell membrane / Multi-pass membrane protein; TTH_RS03715 (Q5SKC8) - ABC transporter ATP-binding protein - Thermus thermophilus (strain HB8 / ATCC 27634 / DSM 579)

3.A.1.8.4  Molybdate/tungstate uptake porter, ModABC with a Km of 4 - 8 μM for its two substrates (Smart et al. 2009).
Example: ModABC of Campylobacter jejuni ModA, R, 133 aas and 1 N-terminal TMS ModB, M, 224 aas and 5 TMSs ModC, C, 294 aa [Bacteria, Proteobacteria]
Substrates: sodium tungstate, molybdate
Proteins: modB (Q0PBK8) - Molybdenum transport system permease - Campylobacter jejuni subsp. jejuni serotype O:2 (strain ATCC 700819 / NCTC 11168) - 5 TMS; modC (Q0PBK9) - Putative molybdenum transport ATP-binding protein - Campylobacter jejuni subsp. jejuni serotype O:2 (strain ATCC 700819 / NCTC 11168); modA (Q0PBK6) - Putative molybdate-binding lipoprotein - Campylobacter jejuni subsp. jejuni serotype O:2 (strain ATCC 700819 / NCTC 11168) - 1 TMS

3.A.1.8.5  Molybdenum (MoO42-) uptake porter with three subunits, the receptor, R, ModA, of 261 aas (P9WGU3), the membrane protein, M, ModB, of 264 aas and 6 TMSs (P9WG13), and the cytoplasmic ATPase, C, ModC, of 369 aas (P9WQL3) (Mandal et al. 2021).
Example: 3.A.1.9: The Phosphonate Uptake Transporter (PhnT) Family [Bacteria, Terrabacteria group, ModABC of Mycobacterium tuberculosis ModA, R ModB, M ModC, C]
Substrates: molybdate
Proteins: modA (P9WGU3) - Molybdate-binding protein ModA - Mycobacterium tuberculosis (strain ATCC 25618 / H37Rv) - 1 TMS - Cell membrane / Lipid-anchor; modB (P9WG13) - Molybdenum transport system permease protein ModB - Mycobacterium tuberculosis (strain ATCC 25618 / H37Rv) - 6 TMS; modC (P9WQL3) - Molybdenum import ATP-binding protein ModC - Mycobacterium tuberculosis (strain ATCC 25618 / H37Rv) - Cell membrane / Peripheral membrane protein

Subfamily 3.A.1.9: The Phosphonate Uptake Transporter (PhnT) Family

3.A.1.9.1  Phosphonate/organophosphate ester porter (broad specificity)ProteobacteriaPhnCDE of E. coli PhnC (C) PhnD (R) PhnE (M)
Substrates: iron(3+)
Proteins: phnC (P16677) - Phosphonates import ATP-binding protein PhnC - Escherichia coli (strain K12) - 1 TMS - Cell inner membrane / Peripheral membrane protein; phnD (P16682) - Phosphonates-binding periplasmic protein - Escherichia coli (strain K12) - 1 TMS - Periplasm; phnE1 (P16683) - Putative cryptic phosphonate transport system permease protein PhnE1 - Escherichia coli (strain K12) - 6 TMS - Cell inner membrane / Multi-pass membrane protein
PMIDs: 2155230, 1840580, 7610040, 9278503, 16738553, 1846145, 8388873, 15919996
Pfam: PF00005, PF00528

3.A.1.9.2  Phosphonate/phosphate porter, PhnDCE (Gebhard and Cook, 2007)BacteriaPhnDCE of Mycobacterium smegmatis PhnC (C) (A0QQ70) PhnD (R) (A0QQ71) PhnE (M) (A0QQ68)
Substrates: phosphonate(2-), phosphate(3-), phosphite(3-)
Proteins: phnE (A0QQ68) - Phosphate-import permease protein PhnE - Mycolicibacterium smegmatis (strain ATCC 700084 / mc(2)155) (Mycobacterium smegmatis) - 12 TMS - Cell membrane / Multi-pass membrane protein; phnC (A0QQ70) - Phosphate-import ATP-binding protein PhnC - Mycolicibacterium smegmatis (strain ATCC 700084 / mc(2)155) (Mycobacterium smegmatis) - Cell membrane / Peripheral membrane protein; phnD (A0QQ71) - Phosphate-import protein PhnD - Mycolicibacterium smegmatis (strain ATCC 700084 / mc(2)155) (Mycobacterium smegmatis) - 1 TMS - Cell membrane / Lipid-anchor
PMIDs: 15758213, 17074913
Pfam: PF00005, PF00528

3.A.1.9.3  Phosphite uptake porter, PhnDCE of 252 aas (PhnC; Q119J0; C), 298 aas and 1 N-terminal TMS (PhnD; Q119I9; R) and 272 aas and 6 TMSs (PhnE; Q119I8; M) (Polyviou et al. 2015).
Example: PhnCDE of Trichodesmium erythraeum [Bacteria, Cyanobacteria]
Substrates: phosphite(3-)
Proteins: phnC1 (Q119J0) - Phosphonates import ATP-binding protein PhnC 1 - Trichodesmium erythraeum (strain IMS101); Q119I9 - Phosphonate ABC transporter, periplasmic phosphonate-binding protein - Trichodesmium erythraeum (strain IMS101) - 1 TMS; Q119I8 - Phosphonate ABC transporter, inner membrane subunit - Trichodesmium erythraeum (strain IMS101) - 6 TMS - Cell membrane / Multi-pass membrane protein
Structures: 5JVB, 5LQ1

3.A.1.9.4  Phosphite/phosphonate/hypophosphite ABC transporter, HtxBCDE (Metcalf and Wolfe 1998; White and Metcalf 2004).
Example: 3.A.1.10: The Ferric Iron Uptake Transporter (FeT) Family [Bacteria, Proteobacteria, HtxBCDE of Pseudomonas stutzeri (Pseudomonas perfectomarina) HtxB, R, O69061, 298 aas and 1 N-terminal TMS HxtC, M, O69062, 282 aas and 5 or 6 TMSs NxtD, C, O69063, 341 aas and 0 TMSs NxtE, M, O69064, 261 aas and 5 or 6 TMSs]
Substrates: phosphinate, phosphonate(2-), phosphite(3-)
Proteins: htxB (O69061) - Probable phosphite transport system-binding protein HtxB - Stutzerimonas stutzeri (Pseudomonas stutzeri) - 1 TMS; htxC (O69062) - Putative phosphite transport system permease protein HtxC - Stutzerimonas stutzeri (Pseudomonas stutzeri) - 5 TMS; htxD (O69063) - Hypophosphite import ATP-binding protein HtxD - Stutzerimonas stutzeri (Pseudomonas stutzeri); htxE (O69064) - Putative phosphite transport system permease protein HtxE - Stutzerimonas stutzeri (Pseudomonas stutzeri) - 3 TMS
Structures: 5ME4, 6EMN, 6GHQ, 6GHT

Subfamily 3.A.1.10: The Ferric Iron Uptake Transporter (FeT) Family

3.A.1.10.1  Ferric iron (Fe3+) porterProteobacteriaSfuABC of Serratia marcescens SfuA (R) SfuB (M) SfuC (C)
Substrates: iron(3+)
Proteins: fbpA (P21408) - Fe(3+)-binding periplasmic protein - Serratia marcescens - 1 TMS - Periplasm; fbpB (P21409) - Fe(3+)-transport system permease protein SfuB - Serratia marcescens - 12 TMS - Cell inner membrane / Multi-pass membrane protein; fbpC (P21410) - Fe(3+) ions import ATP-binding protein FbpC - Serratia marcescens - 1 TMS - Cell inner membrane / Peripheral membrane protein
Structures: 1XVY
PMIDs: 2404942
Pfam: PF01547, PF00528, PF00005

3.A.1.10.2  Ferric iron (Fe3+) porterCyanobacteriaFut A1A2BC of SynechocystisPCC6803 FutA1 (R) FutA2 (R) FutB (M) FutC (C)
Substrates: iron(3+)
Proteins: futA1 (P72827) - Iron uptake protein A1 - Synechocystis sp. (strain ATCC 27184 / PCC 6803 / Kazusa) - 1 TMS - Cellular thylakoid membrane / Lipid-anchor; P74127 - FutC aka SLL1878 - Synechocystis sp - Membrane / Multi-pass membrane protein; Q55534 - FutB aka HITB aka SLR0327 - Synechocystis sp - 12 TMS - Membrane / Multi-pass membrane protein; futA2 (Q55835) - Iron uptake protein A2 - Synechocystis sp. (strain ATCC 27184 / PCC 6803 / Kazusa) - 1 TMS - Cellular thylakoid membrane / Peripheral membrane protein / Lumenal side
Structures: 2PT1, 2PT2, 3F11, 2VOZ, 2VP1
PMIDs: 8905231, 11292796, 11522907, 12368463, 16287171, 16400685, 17626019, 10201099, 10998049, 17148438, 18252722
Pfam: PF01547, PF00528, PF00005, PF08402

3.A.1.10.3  Ferric iron (Fe3+) porter (selective for trivalent cations, Fe3+, Ga3+ and Al3+) (Anderson et al., 2004)ProteobacteriaFbpABC (HitABC) of Haemophilus influenzae FbpA (R) (AAC21773) FbpB (M) (AAC21774) FbpC (C) (AAC21775)
Substrates: iron(3+), gallium(3+)
Proteins: fbpA (P35755) - Iron-utilization periplasmic protein - Haemophilus influenzae (strain ATCC 51907 / DSM 11121 / KW20 / Rd) - 1 TMS - Periplasm; fbpC2 (P44513) - Fe(3+) ions import ATP-binding protein FbpC 2 - Haemophilus influenzae (strain ATCC 51907 / DSM 11121 / KW20 / Rd) - Cell inner membrane / Peripheral membrane protein; fbpB2 (P71338) - Fe(3+)-transport system permease protein FbpB 2 - Haemophilus influenzae (strain ATCC 51907 / DSM 11121 / KW20 / Rd) - 12 TMS - Cell inner membrane / Multi-pass membrane protein
Structures: 1D9V, 1MRP, 1NNF, 1QVS, 1QW0, 2O68, 2O69, 2O6A, 3KN7, 3KN8, 3OD7, 3ODB
PMIDs: 7542800, 7927717, 1556062, 10675023, 9360608, 11747438, 7559648
Pfam: PF00528, PF01547, PF00005

3.A.1.10.4  The Fe-hydroxamate-type siderophore uptake porter (transports Fe+3 bound to ferrioxamine, ferrichrome or pyoverdine siderophores) (Vajrala et al., 2010).
Example: NitABC of Nitrosomonas europaea NitA (R) (Q82VN7) NitB (M) (Q82VN6) NitC (C) (Q82VN5) 3.A.1.11: The Polyamine/Opine/Phosphonate Uptake Transporter (POPT) Family [Bacteria]
Substrates: iron(III) hydroxamate
Proteins: ACW2AQ_RS05265 (Q82VN7) - Bacterial extracellular solute-binding protein, family 1 - Nitrosomonas europaea - 1 TMS; ACW2AQ_RS05270 (Q82VN6) - Iron transport system permease protein - Nitrosomonas europaea - 11 TMS - Membrane / Multi-pass membrane protein; ACW2AQ_RS05275 (Q82VN5) - Putative iron transport system ATP-binding protein - Nitrosomonas europaea
PMIDs: 12700255
Pfam: PF01547, PF00528, PF00005, PF08402

3.A.1.10.5  Siderophore-independent iron uptake system, AfuABC (Saken et al. 2000).
Example: AfuABC of Yersinia enterocolitica AfuA (R) AfuB (M) AfuC (C) [Bacteria, Proteobacteria]
Substrates: Fe(III)-complexed siderophore
Proteins: Q56926 - YfuB protein - Yersinia enterocolitica (type O:8) - 12 TMS - Membrane / Multi-pass membrane protein; A1JLH0 - Iron(III)-transport ATP-binding protein - Yersinia enterocolitica serotype O:8 / biotype 1B (strain 8081) - 3 TMS; Q56925 - YfuA - Yersinia enterocolitica (type O:8) - 1 TMS

3.A.1.10.6  Fe3+ uptake porter consisting of 3 subunits, R, 330 aas, M, 516 aas and 12 TMSs, and C, 350 aas (Mandal et al. 2019).
Example: 3.A.1.11: The Polyamine/Opine/Phosphonate Uptake Transporter (POPT) Family [Bacteria, Deinococcus-Thermus, Fe3+ uptake porter of Thermus thermophilus with 3 subunits.]
Substrates: iron(3+)
Proteins: TTH_RS08240 (Q5SHV2) - Iron ABC transporter, periplasmic iron-binding protein - Thermus thermophilus (strain HB8 / ATCC 27634 / DSM 579) - 1 TMS; TTH_RS08245 (Q5SHV1) - Iron ABC transporter, permease protein - Thermus thermophilus (strain HB8 / ATCC 27634 / DSM 579) - 12 TMS; TTH_RS08250 (Q5SHV0) - Iron ABC transporter, ATP-binding protein - Thermus thermophilus (strain HB8 / ATCC 27634 / DSM 579)
Structures: 3WAE, 3WAF, 4ELO, 4ELP, 4ELQ, 4ELR

Subfamily 3.A.1.11: The Polyamine/Opine/Phosphonate Uptake Transporter (POPT) Family

3.A.1.11.1  Polyamine (putrescine/spermidine) porterProteobacteriaPotABCD of E. coli PotA (C) PotB (M) PotC (M) PotD (R)
Substrates: spermidine, putrescine
Proteins: potB (P0AFK4) - Spermidine/putrescine transport system permease protein PotB - Escherichia coli (strain K12) - 6 TMS - Cell inner membrane / Multi-pass membrane protein; potC (P0AFK6) - Spermidine/putrescine transport system permease protein PotC - Escherichia coli (strain K12) - 6 TMS - Cell inner membrane / Multi-pass membrane protein; potD (P0AFK9) - Spermidine/putrescine-binding periplasmic protein - Escherichia coli (strain K12) - 1 TMS - Periplasm; potA (P69874) - Spermidine/putrescine import ATP-binding protein PotA - Escherichia coli (strain K12)
Structures: 1POT, 1POY
PMIDs: 1939142, 8905232, 9278503, 16738553, 7592703, 2249996, 8366082, 9890949, 11976340, 15919996, 9298646, 8194593, 8621624, 8897598
Pfam: PF00005, PF08402, PF00528, PF01547

3.A.1.11.2  Putrescine porterProteobacteriaPotGHIF of E. coli PotG (C) PotH (M) PotI (M) PotF (R)
Substrates: putrescine
Proteins: potI (P0AFL1) - Putrescine transport system permease protein PotI - Escherichia coli (strain K12) - 6 TMS - Cell inner membrane / Multi-pass membrane protein; potF (P31133) - Putrescine-binding periplasmic protein PotF - Escherichia coli (strain K12) - 1 TMS - Periplasm; potG (P31134) - Putrescine transport ATP-binding protein PotG - Escherichia coli (strain K12); potH (P31135) - Putrescine transport system permease protein PotH - Escherichia coli (strain K12) - 6 TMS - Cell inner membrane / Multi-pass membrane protein
Structures: 1A99, 4JDF
PMIDs: 8416922, 8905232, 9278503, 16738553, 15919996, 9298646, 9761835, 9651355
Pfam: PF00005, PF08402, PF00528, PF01547

3.A.1.11.3  Mannopine porterProteobacteriaMotABCD of Agrobacterium tumefaciens plasmid pTi15955 MotA (R) MotB (C) MotC (M) MotD (M)
Substrates: mannopine
Proteins: Q44381 - MotD - Agrobacterium tumefaciens - 6 TMS - Membrane / Multi-pass membrane protein; Q44382 - MotC - Agrobacterium tumefaciens - 6 TMS - Membrane / Multi-pass membrane protein; Q44383 - MotB - Agrobacterium tumefaciens - Periplasm; Q44384 - MotA - Agrobacterium tumefaciens - 1 TMS
Structures: 6TG2, 6TG3
PMIDs: 9484884
Pfam: PF01547, PF00005, PF08402, PF00528

3.A.1.11.4  Chrysopine porterProteobacteriaChtGHIJK of Agrobacterium tumefaciens ChtG (C) ChtH (R) ChtI (R) ChtJ (M) ChtK (M)
Substrates: chrysopine
Proteins: O50559 - ChtG - Agrobacterium tumefaciens; O70071 - ChtK - Agrobacterium radiobacter, and OS Agrobacterium sp - 6 TMS - Membrane / Multi-pass membrane protein; O70073 - ChtH - Agrobacterium radiobacter, and OS Agrobacterium sp - 1 TMS - Membrane / Multi-pass membrane protein; O70110 - ChtI aka ChtJ - Agrobacterium radiobacter, and OS Agrobacterium sp - 6 TMS - Membrane / Multi-pass membrane protein
PMIDs: 11043469
Pfam: PF00005, PF08402, PF00528

3.A.1.11.5  2-aminoethyl phosphonate porter Proteobacteria PhnSTUV of Salmonella typhimurium PhnS (R) PhnT (C) PhnU (M) PhnV (M)
Substrates: (2-aminoethyl)phosphonic acid
Proteins: phnS (P96062) - Putative 2-aminoethylphosphonate-binding periplasmic protein - Salmonella typhimurium (strain LT2 / SGSC1412 / ATCC 700720) - 1 TMS - Periplasm; phnT (P96063) - Putative 2-aminoethylphosphonate import ATP-binding protein PhnT - Salmonella typhimurium (strain LT2 / SGSC1412 / ATCC 700720) - 1 TMS - Cell inner membrane / Peripheral membrane protein; phnU (P96064) - Putative 2-aminoethylphosphonate transport system permease protein PhnU - Salmonella typhimurium (strain LT2 / SGSC1412 / ATCC 700720) - 6 TMS - Cell inner membrane / Multi-pass membrane protein; phnV (P96065) - Putative 2-aminoethylphosphonate transport system permease protein PhnV - Salmonella typhimurium (strain LT2 / SGSC1412 / ATCC 700720) - 6 TMS - Cell inner membrane / Multi-pass membrane protein
Structures: 4R6Y
PMIDs: 11677609, 7592415
Pfam: PF01547, PF00005, PF08402, PF00528

3.A.1.11.6  The γ-aminobutyrate (GABA) uptake system, GtsABCD (White et al., 2009).
Example: GtsABCD of Rhizobium leguminosarum GtsA (R) (Q1M7Q4) GtsB (M) (Q1M7Q3) GtsC (M) (Q1M7Q2) GtsD (C) (Q1M7Q1) [Bacteria]
Substrates: gamma-aminobutyric acid
Proteins: RL_RS28655 (Q1M7Q1) - Putative ABC transporter component - Rhizobium leguminosarum bv. viciae (strain 3841) - Membrane / Multi-pass membrane protein; RL_RS28650 (Q1M7Q2) - Putative spermidine/putrescine transport system ABC transporter permease component - Rhizobium leguminosarum bv. viciae (strain 3841) - 6 TMS - Membrane / Multi-pass membrane protein; RL_RS28645 (Q1M7Q3) - Putative spermidine/putrescine transport system ABC transporter permease protein - Rhizobium leguminosarum bv. viciae (strain 3841) - 6 TMS - Membrane / Multi-pass membrane protein; RL_RS28640 (Q1M7Q4) - Putative spermidine/putrescine-binding periplasmic protein ABC transporter component - Rhizobium leguminosarum bv. viciae (strain 3841) - 1 TMS - Membrane / Multi-pass membrane protein
PMIDs: 16640791
Pfam: PF01547, PF00528, PF00005, PF08402

3.A.1.11.7  The spermidine/putrescine uptake porter, PotABCD (Shah et al. 2008; Shah et al. 2006; Ware et al. 2006Shah et al. 2006; Ware et al. 2006Ware et al. 2006).
Example: PotABCD of Streptococcus pneumoniae PotA (C) 385 aas PotB (M) 275 aas (also called PotH) PotC (M) 257 aas PotD (R) 356 aas [Bacteria, Firmicutes]
Substrates: spermidine, putrescine
Proteins: potA (Q97Q42) - Spermidine/putrescine import ATP-binding protein PotA - Streptococcus pneumoniae serotype 4 (strain ATCC BAA-334 / TIGR4) - Cell membrane / Peripheral membrane protein; Q97Q43 - Spermidine/putrescine ABC transporter, permease protein - Streptococcus pneumoniae serotype 4 (strain ATCC BAA-334 / TIGR4) - 6 TMS; Q97Q44 - Spermidine/putrescine ABC transporter, permease protein - Streptococcus pneumoniae serotype 4 (strain ATCC BAA-334 / TIGR4) - 7 TMS; Q97Q45 - Spermidine/putrescine ABC transporter, spermidine/putrescine-binding protein - Streptococcus pneumoniae serotype 4 (strain ATCC BAA-334 / TIGR4) - 1 TMS

3.A.1.11.8  The spermine/spermidine uptake porter, PotABCD.
Example: PotABCD of Staphylococcus aureus PotA (C) PotB (M) PotC (M) PotD (R) [Bacteria, Firmicutes]
Substrates: spermidine, spermine
Proteins: potA (Q5HGY5) - Spermidine/putrescine import ATP-binding protein PotA - Staphylococcus aureus (strain COL) - Cell membrane / Peripheral membrane protein; Q7A678 - PotB protein - Staphylococcus aureus (strain N315) - 6 TMS - Membrane / Multi-pass membrane protein; Q7A677 - PotC protein - Staphylococcus aureus (strain N315) - 6 TMS - Membrane / Multi-pass membrane protein; Q7A676 - PotD protein - Staphylococcus aureus (strain N315) - 1 TMS

3.A.1.11.9  Putative polyamine (spermidine/putrescine) uptake porter, YdcSTUV (Moussatova et al. 2008). May also be involved in the uptake of double stranded DNA (Sun 2018).
Example: YdcSTUV of E. coli YdcS (R; 381 aas) YdcT (C; 337 aas) YdcU (M; 313 aas) YdcV (M; 264 aas) [Bacteria, Proteobacteria]
Substrates: spermidine, putrescine, double-stranded DNA
Proteins: ydcS (P76108) - Bifunctional polyhydroxybutyrate synthase / ABC transporter periplasmic binding protein - Escherichia coli (strain K12) - Periplasm; ydcT (P77795) - Uncharacterized ABC transporter ATP-binding protein YdcT - Escherichia coli (strain K12) - 1 TMS; ydcU (P77156) - Inner membrane ABC transporter permease protein YdcU - Escherichia coli (strain K12) - 6 TMS - Cell inner membrane / Multi-pass membrane protein; ydcV (P0AFR9) - Inner membrane ABC transporter permease protein YdcV - Escherichia coli (strain K12) - 6 TMS - Cell inner membrane / Multi-pass membrane protein

3.A.1.11.10  The 3-component polyamine uptake transporter, PotABD. Transports homospermidine and possibly other polyamines. Inactivation of the potADB gene cluster (potADB) disrupted diazotrophic growth, clearly suggesting the importance of polyamine homeostasis in Anabaena. (Burnat et al. 2018).
Example: 3.A.1.12: The Quaternary Amine Uptake Transporter (QAT) Family (Similar to 3.A.1.16 and 3.A.1.17) [Bacteria, Cyanobacteria, PotABD of Anabaena variabilis]
Substrates: polyamine macromolecule, sym-homospermidine
Proteins: potA (Q3MAR5) - Spermidine/putrescine import ATP-binding protein PotA - Trichormus variabilis (strain ATCC 29413 / PCC 7937) (Anabaena variabilis) - Cell inner membrane / Peripheral membrane protein; Q3MAR6 - Extracellular solute-binding protein, family 1 - Anabaena variabilis (strain ATCC 29413 / PCC 7937); Q3MAR7 - Binding-protein-dependent transport systems inner membrane component - Anabaena variabilis (strain ATCC 29413 / PCC 7937) - 6 TMS - Cell membrane / Multi-pass membrane protein

3.A.1.11.52  -aminoethyl phosphonate porterProteobacteriaPhnSTUV of Salmonella typhimurium PhnS (R) PhnT (C) PhnU (M) PhnV (M)

Subfamily 3.A.1.12: The Quaternary Amine Uptake Transporter (QAT) Family (Similar to 3.A.1.16 and 3.A.1.17)

3.A.1.12.1  Glycine betaine/proline porter (also transports proline betaine, carnitine, dimethyl proline, homobetaine, γ-butyrobetaine and choline with low affinity)ProteobacteriaProVWX of E. coli ProW (M) ProX (R) ProV (C)
Substrates: 4-(trimethylammonio)butanoate, choline, carnitinium, beta-alanine betaine, glycine betaine, proline
Proteins: proX (P0AFM2) - Glycine betaine/proline betaine-binding periplasmic protein - Escherichia coli (strain K12) - Periplasm; proV (P14175) - Glycine betaine/proline betaine transport system ATP-binding protein ProV - Escherichia coli (strain K12) - 1 TMS - Cell inner membrane / Peripheral membrane protein; proW (P14176) - Glycine betaine/proline betaine transport system permease protein ProW - Escherichia coli (strain K12) - 7 TMS - Cell inner membrane / Multi-pass membrane protein
Structures: 1R9L, 1R9Q
PMIDs: 2649479, 9205837, 9278503, 16738553, 15919996, 3305496, 14612446, 2691838, 16079137
Pfam: PF00528, PF04069, PF00005, PF00571

3.A.1.12.2  Glycine betaine porter (also transports dimethylsulfonioacetate and dimethylsulfoniopropionate)FirmicutesOpuAA, AB, AC of Bacillus subtilis OpuAA (C) OpuAB (M) OpuAC (R)
Substrates: glycine betaine, S,S-dimethyl-beta-propiothetin, (carboxymethyl)(dimethyl)sulfonium
Proteins: opuAA (P46920) - Glycine betaine transport ATP-binding protein OpuAA - Bacillus subtilis (strain 168) - Cell inner membrane / Peripheral membrane protein; opuAB (P46921) - Glycine betaine transport system permease protein OpuAB - Bacillus subtilis (strain 168) - 8 TMS - Cell membrane / Multi-pass membrane protein; opuAC (P46922) - Glycine betaine-binding protein OpuAC - Bacillus subtilis (strain 168) - 1 TMS - Cell membrane / Lipid-anchor
Structures: 2B4L, 2B4M, 3CHG, 5NXX
PMIDs: 7622480, 8969502, 9384377, 19383706
Pfam: PF00005, PF00571, PF00528, PF04069

3.A.1.12.3  Choline porterFirmicutesOpuBA, BB, BC, BD of Bacillus subtilis OpuBA (C) OpuBB (M) OpuBC (R) OpuBD (M)
Substrates: choline
Proteins: opuBD (P39775) - Choline transport system permease protein OpuBD - Bacillus subtilis (strain 168) - 5 TMS - Cell membrane / Multi-pass membrane protein; opuBA (Q45460) - Choline transport ATP-binding protein OpuBA - Bacillus subtilis (strain 168); opuBB (Q45461) - Choline transport system permease protein OpuBB - Bacillus subtilis (strain 168) - 5 TMS - Cell membrane / Multi-pass membrane protein; opuBC (Q45462) - Choline-binding protein - Bacillus subtilis (strain 168) - 1 TMS - Cell membrane / Lipid-anchor
Structures: 3R6U, 5NXY, 6EYG, 6EYH, 6EYL, 6EYQ
PMIDs: 7592481, 10216873, 9384377, 1400221
Pfam: PF00005, PF00571, PF00528, PF04069

3.A.1.12.4  Uptake system for choline, L-carnitine, D-carnitine, glycine betaine, proline betaine, crotonobetaine, γ-butyrobetaine, dimethylsulfonioacetate, dimethylsulfoniopropionate, ectoine and choline-O-sulfateFirmicutesOpuCA, CB, CC, CD of Bacillus subtilis OpuCA (C) OpuCB (M) OpuCC (R) OpuCD (M)
Substrates: (E)-4-(trimethylammonio)but-2-enoate, 4-(trimethylammonio)butanoate, L-proline betaine, choline, carnitinium, glycine betaine, ectoine, S,S-dimethyl-beta-propiothetin, (carboxymethyl)(dimethyl)sulfonium
Proteins: opuCC (O32243) - Glycine betaine/carnitine/choline-binding protein OpuCC - Bacillus subtilis (strain 168) - 1 TMS - Cell membrane / Lipid-anchor; opuCD (O34742) - Glycine betaine/carnitine/choline transport system permease protein OpuCD - Bacillus subtilis (strain 168) - 5 TMS - Cell membrane / Multi-pass membrane protein; opuCB (O34878) - Glycine betaine/carnitine/choline transport system permease protein OpuCB - Bacillus subtilis (strain 168) - 5 TMS - Cell membrane / Multi-pass membrane protein; opuCA (O34992) - Glycine betaine/carnitine/choline transport ATP-binding protein OpuCA - Bacillus subtilis (strain 168) - Cell membrane / Multi-pass membrane protein
Structures: 3PPN, 3PPO, 3PPP, 3PPQ, 3PPR
PMIDs: 10216873, 9384377
Pfam: PF00005, PF00571, PF00528, PF04069

3.A.1.12.5  Uptake system for glycine-betaine (high affinity) and proline (low affinity) (OpuAA-AC or BusAA-AB of Lactococcus lactis). BusAA, the ATPase subunit, has a C-terminal tandem cystathionine β-synthase (CBS) domain which is the cytoplasmic K+ sensor for osmotic stress (osmotic strength) (Biemans-Oldehinkel et al., 2006; Mahmood et al., 2006). FirmicutesBusAA-AB of Lactococcus lactis BusAA (C-CBS) BusAB (M-R)
Substrates: glycine betaine, proline
Proteins: Q9RQ05 - BusAB aka OPUABC - Lactococcus lactis - 6 TMS - Membrane / Multi-pass membrane protein; Q9RQ06 - BusAA - Lactococcus lactis - Cell membrane / Multi-pass membrane protein
PMIDs: 10515910, 10939245
Pfam: PF00005, PF00571, PF00528, PF04069

3.A.1.12.6  Uptake system for hisitidine, proline, proline-betaine and glycine-betaineProteobacteriaHutXWV of Sinorhizobium meliloti HutX (R) HutW (M) HutV (C)
Substrates: L-proline betaine, glycine betaine, proline, histidine
Proteins: hutV (Q9KKE1) - High-affinity histidine transport system ATP-binding protein HutV - Rhizobium meliloti (Ensifer meliloti) (Sinorhizobium meliloti) - Membrane / Multi-pass membrane protein; hutW (Q9KKE2) - High-affinity histidine transport system permease protein HutW - Rhizobium meliloti (Ensifer meliloti) (Sinorhizobium meliloti) - 9 TMS - Membrane / Multi-pass membrane protein; hutX (Q9KKE3) - Histidine-binding periplasmic protein HutX - Rhizobium meliloti (Ensifer meliloti) (Sinorhizobium meliloti) - 1 TMS - Membrane / Multi-pass membrane protein
PMIDs: 10850986, 11481430
Pfam: PF04069, PF00528, PF00005

3.A.1.12.7  High affinity (3 μM) choline-specific uptake system (Dupont et al., 2004)ProteobacteriaChoXWV of Sinorhizobium meliloti ChoX (R) (AAM00244) ChoW (M) (AAM00245) ChoV (C) (AAM00246)
Substrates: choline
Proteins: Q8RPR1 - ChoX - Rhizobium meliloti (Sinorhizobium meliloti); choV (Q92N35) - ChoV - Rhizobium meliloti (Sinorhizobium meliloti) - 1 TMS; Q92N36 - ChoW - Sinorhizobium
PMIDs: 15342567, 11481430
Pfam: PF04069, PF00528, PF00005

3.A.1.12.8  A proline/glycine betaine uptake system. Also reported to be a bile exclusion system that exports oxgall and other bile compounds, BilEA/EB or OpuBA/BB (required for normal virulence) (R.D. Sleator et al., 2005). BacteriaOpuBA/BB or BilEA/EB of Listeria monocytogenes OpuBA (C) (Q93A35) OpuBB (M-R) (Q93A34)
Substrates: glycine betaine, proline
Proteins: Q93A34 - BilEB aka OpuBB protein - Listeria monocytogenes - 6 TMS - Membrane / Multi-pass membrane protein; Q93A35 - BilEA aka OpuBA protein - Listeria monocytogenes - Secreted
PMIDs: 15686563, 11679669
Pfam: PF00005, PF00571, PF00528, PF04069

3.A.1.12.9  The salt-induced glycine betaine OtaABC transporter (Schmidt et al., 2007)ArchaeaOtaABC of Methanosarcina mazei Go1 OtaA (C) Q8U4S5 OtaB (M) Q8U4S4 OtaC (R) Q8U4S3
Substrates: glycine betaine
Proteins: Q8U4S3 - OtaC - Methanosarcina mazei - 1 TMS; Q8U4S4 - OtaB - Methanosarcina mazei - 6 TMS - Membrane / Multi-pass membrane protein; Q8U4S5 - OtaA - Methanosarcina mazei - 1 TMS - Cell membrane / Peripheral membrane protein
PMIDs: 11976081, 12125824
Pfam: PF00005, PF00571, PF00528, PF04069

3.A.1.12.10  The OpuC transporter selective for glycine betaine > choline, acetylcholine, carnitine and proline betaine (contains tandem cystathionine-β-synthase (CBS) domains in the ABC component of OpuC that are required for osmoregulatory function (Chen and Beattie, 2007)). ProteobacteriaOpuCA, CB, CC of Pseudomonas syringae OpuCC (R) (Q87WH3) OpuCB (M) (Q87WH4) OpuCA (C) (Q87WH5)
Substrates: L-proline betaine, choline, carnitinium, acetylcholine, glycine betaine
Proteins: Q87WH3 - OpuC aka PSPTO4577 - Pseudomonas syringae pv. tomato GN=PSPTO4577 PE=4 SV=1 - Membrane / Multi-pass membrane protein; Q87WH4 - OpuC aka PSPTO4576 - Pseudomonas syringae pv. tomato GN=PSPTO4576 PE=3 SV=1 - 5 TMS - Membrane / Multi-pass membrane protein; Q87WH5 - OpuCA aka PSPTO4575 - Pseudomonas syringae pv. tomato GN=opuCA PE=3 SV=1 - Membrane / Multi-pass membrane protein
PMIDs: 12928499
Pfam: PF04069, PF00528, PF00005, PF00571

3.A.1.12.11  The glycine betaine uptake porter, GbpABCD (Saum et al., 2009).
Example: GbpABCD of Methanosarcina mazei GbpA (R) (Q8Q040) GbpB (M) (Q8Q043) GbpC (M) (Q9Q042) GbpD (C) (Q8Q041) [Archaea]
Substrates: glycine betaine
Proteins: Q8Q040 - Glycine betaine-binding protein - Methanosarcina mazei - 1 TMS; Q8Q041 - Glycine betaine transporter, ATP-binding protein - Methanosarcina mazei - Membrane / Multi-pass membrane protein; Q8Q042 - Glycine betaine transport system, permease protein - Methanosarcina mazei - 4 TMS; Q8Q043 - Glycine betaine transport system, permease protein - Methanosarcina mazei - 5 TMS - Membrane / Multi-pass membrane protein
PMIDs: 12125824
Pfam: PF04069, PF00528, PF00005

3.A.1.12.12  The CbcWV/CbcX (choline)/CaiX (carnitine)/BetX (betaine) transporter with 3 binding receptors for distinct quaternary ammonium compounds. Only the ligand-bound receptor binds to the transporter with high affinity (Chen et al., 2010;Thomas, 2010)
Example: CbcWV/CbcX/CaiX/BetX of Pseudomonas aeruginosa CbcW (M) (Q9HTI7) CbcV (M) (Q9HTI8) CbcX (R) (Q9HTI6) CaiX (R) (Q9HTH6) BetX (R) () [Bacteria]
Substrates: choline, carnitinium, glycine betaine
Proteins: PA5377 (Q9HTI7) - Probable permease of ABC transporter - Pseudomonas aeruginosa - 7 TMS - Membrane / Multi-pass membrane protein; PA5376 (Q9HTI8) - Probable ATP-binding component of ABC transporter - Pseudomonas aeruginosa; PA5378 (Q9HTI6) - Putative uncharacterized protein - Pseudomonas aeruginosa; PA5388 (Q9HTH6) - Putative uncharacterized protein - Pseudomonas aeruginosa; PA3236 (Q9HZ04) - Probable glycine betaine-binding protein - Pseudomonas aeruginosa - 1 TMS
PMIDs: 10984043
Pfam: PF00528, PF00005, PF04069

3.A.1.12.13  High affinity (2mμM) choline uptake porter. The choline binding receptor exhibits a venus fly trap mechanism of substrate binding. (ChoX binds acetyl choline and betaine with low affinity (80μM and 470μM, respectively) (Aktas et al., 2011) (most similar to 3.A.1.12.7)
Example: ChoVWX of Agrobacterium tumefaciens ChoX (R) (Q7CXG0) ChoW (M) (Q7CXG1) ChoV (C) (A9CI32) [Bacteria]
Substrates: choline
Proteins: Q7CXG0 - ABC transporter, substrate binding protein (Proline/glycine betaine) - Agrobacterium tumefaciens (strain C58 / ATCC 33970) - 1 TMS; Q7CXG1 - ABC transporter, membrane spanning protein (Proline/glycine betaine) - Agrobacterium tumefaciens (strain C58 / ATCC 33970) - 8 TMS - Membrane / Multi-pass membrane protein; choV (A9CI32) - ABC transporter, nucleotide binding/ATPase protein (Proline/glycine betaine) - Agrobacterium tumefaciens (strain C58 / ATCC 33970)
PMIDs: 11743194, 11743193
Pfam: PF04069, PF00528, PF00005

3.A.1.12.14  OsmU (OsmVWXY) transporter for glycine betaine and choline-O-sulfate uptake. Induced by osmotic stress (0.3M NaCl) (Frossard et al., 2012).
Example: OsmU or OsmVWXY of Salmonella enterica OsmV (STM1491) (C) (Q8ZPK4) OsmW (STM1492) (M) (Q8ZPK3) OsmX (STM1493) (R) (Q8ZPK2) OsmY (STM1494) (M) (Q8ZPK1) 3.A.1.13: The Vitamin B12 Uptake Transporter (B12T) Family (Similar to 3.A.1.14) [Proteobacteria]
Substrates: glycine betaine
Proteins: osmV (Q8ZPK4) - Osmoprotectant import ATP-binding protein OsmV - Salmonella typhimurium (strain LT2 / SGSC1412 / ATCC 700720); osmW (Q8ZPK3) - Osmoprotectant import permease protein OsmW - Salmonella typhimurium (strain LT2 / SGSC1412 / ATCC 700720) - 5 TMS; osmX (Q8ZPK2) - Osmoprotectant-binding protein OsmX - Salmonella typhimurium (strain LT2 / SGSC1412 / ATCC 700720) - 1 TMS; osmY (Q8ZPK1) - Osmoprotectant import permease protein OsmY - Salmonella typhimurium (strain LT2 / SGSC1412 / ATCC 700720) - 6 TMS - Membrane / Multi-pass membrane protein